Reaction pattern (SMIRKS) and its reactant and product patterns
[#6:5]\[#6:1](-[#7:2]([H])([H]))=[S+:3]\[#8-:6]
[#6:5]-[#6:1](=[#7:2]([H]))[S:3]([#8-:6])=O

Rule Thioamide S-oxide derivative > Thioamide S,S-dioxide derivative: [#6:5]\[#6:1](-[#7:2]([H])([H]))=[S+:3]\[#8-:6]>>[#6:5]-[#6:1](=[#7:2]([H]))[S:3]([#8-:6])=O